ATP1A3: innate immunity interactions
Curated in InnateDB. Organism: Homo sapiens.

RS1 physically interacts with ATP1A3 (physical interaction). affinity chromatography technology, retina, PMID 17804407